N-Acetyl-O-demethylpuromycin-5'-phosphate (cpd04328) in ModelSEED biochemistry

formula C23H28N7O9P, charge -2, mass 578.0; SMILES CC(=O)N[C@@H](Cc1ccc(O)cc1)C(=O)N[C@H]1[C@@H](O)[C@H](n2cnc3c(N(C)C)ncnc32)O[C@@H]1COP(=O)([O-])[O-]; InChIKey DXFVIAQLRPNPPO-PXBBLBRZSA-L

KEGG C07030

Formed in:
- S-Adenosyl-L-methionine + N-Acetyl-N6,O-didemethylpuromycin-5'-phosphate <=> S-Adenosyl-homocysteine + H+ + N-Acetyl-O-demethylpuromycin-5'-phosphate (rxn03944, EC 2.-.-.-)
- N-Acetyl-O-demethylpuromycin => N-Acetyl-O-demethylpuromycin-5'-phosphate (rxn03945)